EC 1.21.99.4: thyroxine 5'-deiodinase (BRENDA) (part 4 of 4)
Reaction: 3,3',5-triiodo-L-thyronine + Iodide + acceptor + H+ = L-thyroxine + reduced acceptor

Protein in Bos taurus: studied in [Santini 1992a]; type I and type II enzyme isoforms [Koehrle 2002]
Reaction and mechanism in Bos taurus: 3,3',5-triiodo-L-thyronine + iodide + acceptor + H+ = L-thyroxine + reduced acceptor (isozyme type I, reaction mechanism, both 5-deiodinase isoforms and 5-deiodinase contain a selenocysteine residue at the active site) [Koehrle 2002]
Natural substrates and products in Bos taurus: 3,3',5'-triiodothyronine + AH2 -> 3,3'-diiodothyronine + iodide + A + H+ [Santini 1992a]
Substrates and products in Bos taurus: 3,3',5'-triiodo-L-thyronine + AH2 -> 3,3'-diiodo-L-thyronine + iodide + A + H+ (isozyme type I, degradation of 3,3',5'-triiodo-L-thyronine; product: hormonally inactive) [Koehrle 2002]; L-thyroxine + AH2 -> 3,3',5-triiodo-L-thyronine + iodide + A + H+ (product: from microsomal enzyme complex, 3,3',5-triiodo-L-thyronine is thyromimetically active) [Koehrle 2002]; L-thyroxine + AH2 -> 3,3',5-triiodo-L-thyronine + iodide + A + H+ (isozyme type II; product: hormonally active) [Koehrle 2002]
Inhibitors (-) in Bos taurus: aurothioglucose (type I, selenium-containing enzyme, competitive) [Santini 1992a]
KM in Bos taurus: 0.24 mM for 3,3',5'-triiodothyronine (DTT 10 mM) [Santini 1992a]; 0.24 mM for 3,3',5'-triiodothyronine (type I, liver) [Santini 1992a]; review on enzyme isoforms type I and II and 5-deiodinase, type III [Koehrle 2002]
Specific activity in Bos taurus: 0.0002 µmol/min/mg (isoenzyme type I) [Santini 1992a]; overview on assay methods [Koehrle 2002]
Localisation in Bos taurus: endoplasmic reticulum (anterior pituitary gland, isozyme type I) [Koehrle 2002]
Source tissue in Bos taurus: liver [Santini 1992a]; pituitary gland (anterior, isozyme type I) [Koehrle 2002]
Subunits in Bos taurus: substrate binding unit type I 29 kD, SDS-PAGE [Santini 1992a]
Temperature optimum in Bos taurus: 37 °C (assay at) [Koehrle 2002]

Protein in Gallus gallus: studied in [Orozco 1997, Santini 1992a]; type I enzyme [Darras 1992]; DIO1 (O42411) [Verhoelst 2004]
Natural substrates and products in Gallus gallus: 3,3',5'-triiodothyronine + AH2 -> 3,3'-diiodothyronine + iodide + A + H+ [Orozco 1997, Santini 1992a]
Activators (+) in Gallus gallus: growth hormone increases plasma T3 and decreases plasma T4 levels in 8-day old chicken embryos, in newly hatched chicks and in adult chickens within 2 h after injection. Growth hormone has no effect at all on the amount of hepatic type I enzyme catalyzing T4 deiodination to T3 but acutely decreases the amount of type III enzyme catalyzing T3 deiodination [Darras 1992]
Inhibitors (-) in Gallus gallus: aurothioglucose (type I, selenium-containing enzyme, competitive) [Santini 1992a]
KM in Gallus gallus: 0.66 mM for 3,3',5'-triiodothyronine (DTT 10 mM) [Santini 1992a]; 0.66 mM for 3,3',5'-triiodothyronine (type I,l iver) [Santini 1992a]
Specific activity in Gallus gallus: 0.0002 µmol/min/mg (isoenzyme type I) [Santini 1992a]
Source tissue in Gallus gallus: liver (type I and II) [Orozco 1997]; liver [Santini 1992a, Darras 1992]; kidney (expression is associated with the tubular epithelial cells and with the transitional epithelium, and the inner longotudinal and outer circular muscle layers of the ureter) [Verhoelst 2004]; kidney (maximal expression in a thin layer of hepatocates bordering the blood veins) [Verhoelst 2004]; liver (expressionis associated with tubular epithelial cells and with the transitional epithelium, and the inner longitudinal and outer circular muscle layers of the ureter) [Verhoelst 2004]; liver (maximum protein expression is shown in a thin layer of hepatocytes bordering the blood veins) [Verhoelst 2004]
Subunits in Gallus gallus: substrate binding unit type I 29 kD, SDS-PAGE [Santini 1992a]
Names used in Gallus gallus: type I iodothyronine deiodinase [Verhoelst 2004]

Protein in Sus scrofa: studied in [Santini 1992a, Brzezinska-Slebodzinska 2000]
Natural substrates and products in Sus scrofa: 3,3',5'-triiodothyronine + AH2 -> 3,3'-diiodothyronine + iodide + A + H+ [Santini 1992a]
Substrates and products in Sus scrofa: reverse triiodothyronine + AH2 -> diiodothyronine + iodide + A + H+ [Brzezinska-Slebodzinska 2000]
Inhibitors (-) in Sus scrofa: aurothioglucose (type I, selenium-containing enzyme, competitive) [Santini 1992a]; propylthiouracil (partially, uncompetitively) [Brzezinska-Slebodzinska 2000]
KM in Sus scrofa: 0.33 mM for 3,3',5'-triiodothyronine (DTT 10 mM) [Santini 1992a]; 0.33 mM for 3,3',5'-triiodothyronine (type I, liver) [Santini 1992a]; 0.00036 mM for reverse triiodothyronine [Brzezinska-Slebodzinska 2000]
Specific activity in Sus scrofa: 0.0003 µmol/min/mg (isoenzyme type I) [Santini 1992a]
Source tissue in Sus scrofa: liver [Santini 1992a]; seminal plasma [Brzezinska-Slebodzinska 2000]; testis (increase in the prepubertal testis) [Brzezinska-Slebodzinska 2000]
Subunits in Sus scrofa: substrate binding unit type I [Santini 1992a]

Protein in Oncorhynchus mykiss: studied in [Orozco 1997]
Natural substrates and products in Oncorhynchus mykiss: 3,3',5'-triiodothyronine + AH2 -> 3,3'-diiodothyronine + iodide + A + H+ (isoenzyme type I) [Orozco 1997]; L-thyroxine + AH2 -> 3,3',5-triiodothyronine + iodide + A + H+ (thyronine 5'-deiodinase type II) [Orozco 1997]; L-thyroxine + AH2 -> 3,3',5'-triiodothyronine + iodide + A + H+ (idothyronine 5'-deiodinase type I) [Orozco 1997]
Activators (+) in Oncorhynchus mykiss: reduced thiols (e.g. dithiothreitol) [Orozco 1997]
Inhibitors (-) in Oncorhynchus mykiss: 6-Propyl-2-thiouracil (only type II sensitive to inhibition) [Orozco 1997]
KM in Oncorhynchus mykiss: 0.18 mM for 3,3',5'-triiodothyronine (type I, liver) [Orozco 1997]
Source tissue in Oncorhynchus mykiss: liver (thyronine 5'-deiodinase type I) [Orozco 1997]
pH optimum in Oncorhynchus mykiss: 7 [Orozco 1997]
Temperature optimum in Oncorhynchus mykiss: 23-25 °C [Orozco 1997]
Names used in Oncorhynchus mykiss: iodothyronine 5'-deiodinase [Orozco 1997]

Protein in Azumapecten farreri: H6U5U5 [Wu 2012]
Activators (+) in Azumapecten farreri: lipopolysaccharide (after stimulation by lipopolysaccharide, mRNA expression level in haemocytes is 25fold increased at 12 h and 7-8fold at 24 h. The concentration of T3 in haemolymph increases significantly at 12 h, the concentration of T4 does not change significantly) [Wu 2012]
Source tissue in Azumapecten farreri: gill [Wu 2012]; gonad [Wu 2012]; hemocyte [Wu 2012]; hepatopancreas (high expression level) [Wu 2012]; kidney (high expression level) [Wu 2012]; mantle [Wu 2012]; mRNA transcripts are detected in all the tested tissues [Wu 2012]; muscle (adductor muscle) [Wu 2012]

Protein in Cavia porcellus: studied in [Santini 1992a]
Natural substrates and products in Cavia porcellus: 3,3',5'-triiodothyronine + AH2 -> 3,3'-diiodothyronine + iodide + A + H+ [Santini 1992a]
Inhibitors (-) in Cavia porcellus: aurothioglucose (type I, selenium-containing enzyme, competitive) [Santini 1992a]
KM in Cavia porcellus: 0.51 mM for 3,3',5'-triiodothyronine (DTT 10 mM) [Santini 1992a]; 0.51 mM for 3,3',5'-triiodothyronine (type I, liver) [Santini 1992a]
Specific activity in Cavia porcellus: 0.002 µmol/min/mg (isoenzyme type I) [Santini 1992a]
Source tissue in Cavia porcellus: liver [Santini 1992a]
Subunits in Cavia porcellus: substrate binding unit type I 33 kD [Santini 1992a]

Protein in Ovis aries: studied in [Santini 1992a]
Natural substrates and products in Ovis aries: 3,3',5'-triiodothyronine + AH2 -> 3,3'-diiodothyronine + iodide + A + H+ [Santini 1992a]
Inhibitors (-) in Ovis aries: aurothioglucose (type I, selenium-containing enzyme, competitive) [Santini 1992a]
KM in Ovis aries: 0.69 mM for 3,3',5'-triiodothyronine (DTT 10 mM) [Santini 1992a]; 0.69 mM for 3,3',5'-triiodothyronine (type I, liver) [Santini 1992a]
Specific activity in Ovis aries: 0.0001 µmol/min/mg (isoenzyme type I) [Santini 1992a]
Source tissue in Ovis aries: liver [Santini 1992a]
Subunits in Ovis aries: substrate binding unit type I 29 kD, SDS-PAGE [Santini 1992a]

Protein in Felis catus: studied in [Kuiper 2003]
Substrates and products in Felis catus: reverse triiodothyronine + AH2 -> diiodothyronine + iodide + A + H+ [Kuiper 2003]; sulfated reverse triiodothyronine + AH2 -> diiodothyronine + iodide + A + H+ + ? [Kuiper 2003]
Inhibitors (-) in Felis catus: propylthiouracil (native and recombinant enzyme, IC50: 0.005-0.01 mM) [Kuiper 2003]
IC50 in Felis catus: 0.005-0.01 mM for propylthiouracil (native and recombinant enzyme, IC50: 0.005-0.01 mM) [Kuiper 2003]
KM in Felis catus: 0.0007 mM for sulfated reverse triiodothyronine (wild-type enzyme) [Kuiper 2003]; 0.015 mM for reverse triiodothyronine (wild-type enzyme) [Kuiper 2003]
Cloning in Felis catus: expression in COS cells [Kuiper 2003]

Protein in Mesocricetus auratus: Syrian hamster [Yasuo 2007]
Source tissue in Mesocricetus auratus: brain (mediobasal hypothalamus) [Yasuo 2007]
Application in Mesocricetus auratus: medicine (Dio2 plays a significant role in the photoperiodic response of gonads, melatonin is involved in the signal transduction mechanisms controlling the photoperiodic response of gonads by acting on Dio2 expression) [Yasuo 2007]
Names used in Mesocricetus auratus: DIO2 [Yasuo 2007]; type 2 deiodinase [Yasuo 2007]; type 2 iodothyronine deiodinase [Yasuo 2007]

Protein in Lithobates catesbeianus: studied in [Orozco 1997]
Source tissue in Lithobates catesbeianus: liver (type II and III) [Orozco 1997]
Names used in Lithobates catesbeianus: iodothyronine inner ring monodeiodinase (isoenzyme type III) [Orozco 1997]

Protein in Mus musculus C57BL/6: studied in [Ramadan 2011]

References:
[Orozco 1997] Orozco, A.; Silva, J.E.; Valverde-R, C. Rainbow trout liver expresses two iodothyronine phenolic ring deiodinase pathways with the characteristics of mammalian types I and II 5'-deiodinases (1997), Endocrinology, 138, 254-258.
[Santini 1992a] Santini, F.; Chopra, I.J.; Hurd, R.E.; Chua Teco, G.N. A study of the characteristics of hepatic iodothyronine 5'-monodeiodinase in various vertebrate species (1992), Endocrinology, 131, 830-834.
[Darras 1992] Darras, V.M.; Berghman, L.R.; Vanderpooten, A.; Kuhn, E.R. Growth hormone acutely decreases type III iodothyronine deiodinase in chicken liver (1992), FEBS Lett., 310, 5-8.
[Koehrle 2002] Koehrle, J. Iodothyronine deiodinases (2002), Methods Enzymol., 347, 125-167.
[Kuiper 2003] Kuiper, G.G.; Wassen, F.; Klootwijk, W.; Van Toor, H.; Kaptein, E.; Visser, T.J. Molecular basis for the substrate selectivity of cat type I iodothyronine deiodinase (2003), Endocrinology, 144, 5411-5421.
[Brzezinska-Slebodzinska 2000] Brzezinska-Slebodzinska, E.; Slebodzinski, A.B.; Kowalska, K. Evidence for the presence of 5'-deiodinase in mammalian seminal plasma and for the increase in enzyme activity in the prepubertal testis (2000), Int. J. Androl., 23, 218-224.
[Verhoelst 2004] Verhoelst, C.H.; Van Der Geyten, S.; Darras, V.M. Renal and hepatic distribution of type I and type III iodothyronine deiodinase protein in chicken (2004), J. Endocrinol., 181, 85-90.
[Yasuo 2007] Yasuo, S.; Yoshimura, T.; Ebihara, S.; Korf, H.W. Temporal dynamics of type 2 deiodinase expression after melatonin injections in Syrian hamsters (2007), Endocrinology, 148, 4385-4392.
[Ramadan 2011] Ramadan, W.; Marsili, A.; Huang, S.; Larsen, P.R.; Silva, J.E. Type-2 iodothyronine 5-deiodinase in skeletal muscle of C57BL/6 mice. I. Identity, subcellular localization, and characterization (2011), Endocrinology, 152, 3082-3092.
[Wu 2012] Wu, T.; Shi, X.; Zhou, Z.; Wang, L.; Wang, M.; Wang, L.; Huang, M.; Yang, C.; Song, L. An iodothyronine deiodinase from Chlamys farreri and its induced mRNA expression after LPS stimulation (2012), Fish Shellfish Immunol., 33, 286-293.